Category: Hepatocellular carcinomas
Organism: Homo sapiens
Source: UniProt tissue, tissue

Members (9):
1. GBA3, GLS2, KL, MAD1L1, MICB, POTEKP, RACK1, RNF43, SMYD3